Compound: Sulfofucose
KEGG compound C23114
Also called: 6-Deoxy-6-sulfo-D-galactopyranose; 6-Sulfo-D-fucose

Pathways
  Sulfoquinovose metabolism (map00566)
